3,4-dihydroxymandelonitrile β-D-glucose biosynthesis

Source: MetaCyc pathway diagram

Identifier: PWY-7095

Processes:
1. UDP-α-D-glucose + (R)-3,4-dihydroxymandelonitrile => 3,4-dihydroxymandelonitrile β-D-glucoside + H+ + UDP
   catalysed by: UDPG: 3,4-dihydroxymandelonitrile glucosyltransferase [multifunctional]
